Organism: Podospora anserina (strain S / ATCC MYA-4624 / DSM 980 / FGSC 10383) (Pleurage anserina)

Sub-pathway: L-methionine from S-methyl-5-thio-alpha-D-ribose 1-phosphate
Step 1 of 6: Methylthioribose-1-phosphate isomerase, gene MRI1 (Pa_5_4460), UniProt B2AML6, EC 5.3.1.23
  5-(methylsulfanyl)-alpha-D-ribose 1-phosphate = 5-(methylsulfanyl)-D-ribulose 1-phosphate [RHEA:19989]
  Location: Cytoplasm. Nucleus
  Function: Catalyzes the interconversion of methylthioribose-1-phosphate (MTR-1-P) into methylthioribulose-1-phosphate (MTRu-1-P).
  Evidence for the pathway: by sequence model
Step 2 of 6: Methylthioribulose-1-phosphate dehydratase, gene MDE1 (Pa_1_7680), UniProt B2A8X1, EC 4.2.1.109
  5-(methylsulfanyl)-D-ribulose 1-phosphate = 5-methylsulfanyl-2,3-dioxopentyl phosphate + H2O [RHEA:15549]
  Cofactors: Zn(2+)
  Location: Cytoplasm
  Evidence for the pathway: by sequence model
Step 3 of 6: Enolase-phosphatase E1, gene UTR4 (Pa_7_8840), UniProt B2AWZ9, EC 3.1.3.77
  5-methylsulfanyl-2,3-dioxopentyl phosphate + H2O = 1,2-dihydroxy-5-(methylsulfanyl)pent-1-en-3-one + phosphate [RHEA:21700]
  Cofactors: Mg(2+)
  Location: Cytoplasm. Nucleus
  Function: Bifunctional enzyme that catalyzes the enolization of 2,3-diketo-5-methylthiopentyl-1-phosphate (DK-MTP-1-P) into the intermediate 2-hydroxy-3-keto-5-methylthiopentenyl-1-phosphate (HK-MTPenyl-1-P), which is then dephosphorylated to form the acireductone 1,2-dihydroxy-3-keto-5-methylthiopentene (DHK-MTPene).
  Evidence for the pathway: by sequence model
Step 4 of 6: Enolase-phosphatase E1, gene UTR4 (Pa_7_8840), UniProt B2AWZ9, EC 3.1.3.77
  5-methylsulfanyl-2,3-dioxopentyl phosphate + H2O = 1,2-dihydroxy-5-(methylsulfanyl)pent-1-en-3-one + phosphate [RHEA:21700]
  Cofactors: Mg(2+)
  Location: Cytoplasm. Nucleus
  Function: Bifunctional enzyme that catalyzes the enolization of 2,3-diketo-5-methylthiopentyl-1-phosphate (DK-MTP-1-P) into the intermediate 2-hydroxy-3-keto-5-methylthiopentenyl-1-phosphate (HK-MTPenyl-1-P), which is then dephosphorylated to form the acireductone 1,2-dihydroxy-3-keto-5-methylthiopentene (DHK-MTPene).
  Evidence for the pathway: by sequence model

Pathway: L-methionine biosynthesis via salvage pathway (amino-acid biosynthesis) in Podospora anserina (strain S / ATCC MYA-4624 / DSM 980 / FGSC 10383) (Pleurage anserina).
